# Frs2-Grb2-Shp2 complex, FGF stimulated

Organism: Mus musculus
Source: CORUM
Purification: anti tag coimmunoprecipitation
Reference: PMID 9632781

On the basis of further experiments the authors conclude that FGF stimulation leads to tyrosine phosphorylation of Shp2 and association with the Grb2-Sos complex.

Subunits (3):
- Frs2 (fibroblast growth factor receptor substrate 2): Fibroblast growth factor receptor substrate 2
- Grb2 (growth factor receptor bound protein 2): Growth factor receptor-bound protein 2
- Ptpn11 (protein tyrosine phosphatase, non-receptor type 11): Tyrosine-protein phosphatase non-receptor type 11

Functions: fibroblast growth factor receptor signaling pathway
